alpha-D-ribose-1-phosphate 5-kinase (ATP)
KEGG reaction R13089

Equation:
alpha-D-Ribose 1-phosphate + ATP <=> D-Ribose 1,5-bisphosphate + ADP

Compounds:
  ATP (C00002, C10H16N5O13P3)
  ADP (C00008, C10H15N5O10P2)
  alpha-D-Ribose 1-phosphate (C00620, C5H11O8P)
  D-Ribose 1,5-bisphosphate (C01151, C5H12O11P2)

Substrate-product pairs:
  alpha-D-Ribose 1-phosphate / D-Ribose 1,5-bisphosphate (RC00017)

Pathways:
  Pentose phosphate pathway (map00030)
  Metabolic pathways (map01100)

Modules:
  Pentose bisphosphate pathway (nucleoside degradation), archaea, nucleoside/NMP => 3-PGA/glycerone phosphate (M00968)

Enzymes:
  alpha-D-ribose-1-phosphate 5-kinase (ATP) (EC 2.7.1.239)

Orthologs:
  alpha-D-ribose-1-phosphate 5-kinase (ATP) (K26208)

Comment:
  alpha-D-ribose-1-phosphate 5-phosphotransferase (ATP)

Cross-references:
  RHEA: 29778

References:
  Sato T et al. A non-carboxylating pentose bisphosphate pathway in halophilic archaea. Commun Biol 5:1290 (2022) PMID:36434094
